Regulated entity: ATF2
Type: protein
Organism: Homo sapiens
Identifier: P15336
Protein name: Cyclic AMP-dependent transcription factor ATF-2

Curated causal relations that act on it:
- CREB5 (Cyclic AMP-responsive element-binding protein 5) up-regulates the activity of ATF2 by binding.
  Evidence (PMID 8378084; Chlorocebus aethiops, CV-1 cell): CRE-BPa specifically binds to CRE as a homodimer or heterodimer with c-Jun or CRE-BP1. In CAT cotransfection experiments using CV-1 cells, transient expression of each of four CRE-BPa proteins caused a 1.6- to 3.4-fold increase of CRE-dependent transcription
- FH (Fumarate hydratase, mitochondrial) up-regulates the activity of ATF2 by binding.
  Evidence (PMID 28628081; in vitro): Glucose deficiency induces AMPK activation, which phosphorylates FH at Ser75 and promotes its binding to ATF2 and the enrichment of the FH–ATF2 complex on the promoter regions of ATF2-targeted genes.
- SMAD3/SMAD4 (complex: SMAD3, SMAD4) up-regulates the activity of ATF2 by binding.
  Evidence (PMID 10085140; Homo sapiens): Here we report that the transcription factor atf-2 (also called cre-bp1) is bound by a hetero-oligomer of smad3 and smad4 upon tgf-beta stimulation. Both of these actions are shown to be responsible for the synergistic stimulation of ATF-2 trans-activating capacity.
- AKT2 (RAC-beta serine/threonine-protein kinase) up-regulates the activity of ATF2 by phosphorylation.
  Evidence (PMID 25890336; Homo sapiens): Taken together, these data suggest that AMPK regulates EC migration through phosphorylation of AKT2, which promotes ATF2 transactivation of MMP-2 during EC migration. Within this subgroup, we chose AKT2 for analysis because AKT2 phosphorylates activating transcription factor 2 (ATF2) [ xref , xref ].
- ATM (Serine-protein kinase ATM) up-regulates ATF2 by phosphorylation at Ser490 (QSTEPALsQIVMAPS), Ser498 (QIVMAPSsQSQPSGS).
  Evidence (PMID 15916964; Homo sapiens): Here, we demonstrate that the protein kinase atm phosphorylates atf2 on serines 490 and 498 following ionizing radiation (ir). dose- and time-dependent phosphorylation of atf2 by atm that results in its rapid colocalization with gamma-h2ax and mrn components into ir-induced foci (irif)
- ERK1/2 (protein family: MAPK3, MAPK1) up-regulates ATF2 by phosphorylation at Thr69 (SVIVADQtPTPTRFL).
  Evidence (PMID 20068231; Homo sapiens): Phosphorylation of thr-69 by mapk14 and mapk11, and at thr-71 by mapk1/erk2, mapk3/erk1, mapk11, mapk12 and mapk14 in response to external stimulus like insulin causes increased transcriptional activity.
- Gbeta (protein family: GNB5, GNB3, GNB1, GNB2, GNB4) up-regulates ATF2 by phosphorylation.
  Evidence (PMID 12110590; Homo sapiens; inferred from 70% family members): Here, we show that in fibroblasts, insulin, epidermal growth factor (egf) and serum activate atf2 via a so far unknown two-step mechanism involving two distinct ras effector pathways: the raf-mek-erk pathway induces phosphorylation of atf2 thr71, whereas subsequent atf2 thr69 phosphorylation requires the ral-ralgds-src-p38 pathway.
- JNK (protein family: MAPK8, MAPK9, MAPK10) up-regulates ATF2 by phosphorylation at Thr69 (SVIVADQtPTPTRFL), Thr71 (IVADQTPtPTRFLKN).
  Evidence (PMID 15916964; Homo sapiens): Phosphorylation of atf2 by jnk/p38 on thr69/71 is prerequisite to its transcriptional activities
- MAPK1 (Mitogen-activated protein kinase 1) up-regulates ATF2 by phosphorylation at Thr69 (SVIVADQtPTPTRFL), Thr71 (IVADQTPtPTRFLKN).
  Evidence (PMID 20068231; Homo sapiens): Phosphorylation of thr-69 by mapk14 and mapk11, and at thr-71 by mapk1/erk2, mapk3/erk1, mapk11, mapk12 and mapk14 in response to external stimulus like insulin causes increased transcriptional activity.
  Evidence (PMID 12110590; Homo sapiens): Here, we show that in fibroblasts, insulin, epidermal growth factor (egf) and serum activate atf2 via a so far unknown two-step mechanism involving two distinct ras effector pathways: the raf-mek-erk pathway induces phosphorylation of atf2 thr71, whereas subsequent atf2 thr69 phosphorylation requires the ral-ralgds-src-p38 pathway.
- MAPK11 (Mitogen-activated protein kinase 11) up-regulates ATF2 by phosphorylation.
  Evidence (PMID 10085140; Homo sapiens): Our results indicate that atf-2 not only directly binds to smad3/4 hetero-oligomers but also that atf-2 is phosphorylated by tgf-beta signaling via tak1 and p38. The two pathways, smad and tak1, synergistically enhance the activity of atf-2 which acts as their common nuclear target
- MAPK12 (Mitogen-activated protein kinase 12) up-regulates ATF2 by phosphorylation.
  Evidence (PMID 10085140; Homo sapiens): Our results indicate that atf-2 not only directly binds to smad3/4 hetero-oligomers but also that atf-2 is phosphorylated by tgf-beta signaling via tak1 and p38. The two pathways, smad and tak1, synergistically enhance the activity of atf-2 which acts as their common nuclear target
- MAPK14 (Mitogen-activated protein kinase 14) up-regulates ATF2 by phosphorylation at Thr69 (SVIVADQtPTPTRFL), Thr71 (IVADQTPtPTRFLKN).
  Evidence (PMID 10085140; Homo sapiens): On the other hand, sapks such as jnks and p38 phosphorylate atf-2 at thr-69, thr-71, and ser-90 which lie close to the n-terminal transcriptional activation domain and stimulate itstrans-activating capacity our results indicate that atf-2 not only directly binds to smad3/4 hetero-oligomers but also that atf-2 is phosphorylated by tgf- signaling via tak1 and p38.
  Evidence (PMID 20068231; Homo sapiens): Phosphorylation of thr-69 by mapk14 and mapk11, and at thr-71 by mapk1/erk2, mapk3/erk1, mapk11, mapk12 and mapk14 in response to external stimulus like insulin causes increased transcriptional activity.
  Evidence (PMID 12110590; Homo sapiens): Here, we show that in fibroblasts, insulin, epidermal growth factor (egf) and serum activate atf2 via a so far unknown two-step mechanism involving two distinct ras effector pathways: the raf-mek-erk pathway induces phosphorylation of atf2 thr71, whereas subsequent atf2 thr69 phosphorylation requires the ral-ralgds-src-p38 pathway.
- MAPK14 (Mitogen-activated protein kinase 14) up-regulates the activity of ATF2 by phosphorylation at Ser90 (GLFNELAsPFENEFK).
  Evidence (PMID 10085140; Homo sapiens, HEK-293 cell): On the other hand, sapks such as jnks and p38 phosphorylate atf-2 at thr-69, thr-71, and ser-90 which lie close to the n-terminal transcriptional activation domain and stimulate itstrans-activating capacity our results indicate that atf-2 not only directly binds to smad3/4 hetero-oligomers but also that atf-2 is phosphorylated by tgf- signaling via tak1 and p38.
  Evidence (PMID 10085140; Homo sapiens, Hep-G2 cell): P38 directly phosphorylates ATF-2 at Thr-69, Thr-71, and Ser-90, resulting in stimulation of its trans-activating capacity.
- MAPK3 (Mitogen-activated protein kinase 3) up-regulates ATF2 by phosphorylation at Thr71 (IVADQTPtPTRFLKN), Thr69 (SVIVADQtPTPTRFL).
  Evidence (PMID 20068231; Homo sapiens): Phosphorylation of thr-69 by mapk14 and mapk11, and at thr-71 by mapk1/erk2, mapk3/erk1, mapk11, mapk12 and mapk14 in response to external stimulus like insulin causes increased transcriptional activity.
  Evidence (PMID 12110590; Homo sapiens): Here, we show that in fibroblasts, insulin, epidermal growth factor (egf) and serum activate atf2 via a so far unknown two-step mechanism involving two distinct ras effector pathways: the raf-mek-erk pathway induces phosphorylation of atf2 thr71, whereas subsequent atf2 thr69 phosphorylation requires the ral-ralgds-src-p38 pathway.
- MAPK8 (Mitogen-activated protein kinase 8) up-regulates ATF2 by phosphorylation at Thr71 (IVADQTPtPTRFLKN), Thr69 (SVIVADQtPTPTRFL).
  Evidence (PMID 7824938; Homo sapiens): Activating transcription factor-2 (atf2) was found to be a target of the jnk signal transduction pathway. Atf2 was phosphorylated by jnk on two closely spaced threonine residues within the nh2-terminal activation domain.
  Evidence (PMID 7737130; Homo sapiens): Stimulation of atf-2-dependent transactivation by genotoxic agents requires the presence of threonines 69 and 71 located in the n-terminal transactivation domain. These sites are the target of p54 and p46 stress-activated protein kinases (sapks) which bind to, and phosphorylate atf-2 in vitro.
- MAPK9 (Mitogen-activated protein kinase 9) up-regulates ATF2 by phosphorylation at Thr69 (SVIVADQtPTPTRFL), Thr71 (IVADQTPtPTRFLKN).
  Evidence (PMID 7737130; Homo sapiens): Stimulation of atf-2-dependent transactivation by genotoxic agents requires the presence of threonines 69 and 71 located in the n-terminal transactivation domain. These sites are the target of p54 and p46 stress-activated protein kinases (sapks) which bind to, and phosphorylate atf-2 in vitro.
  Evidence (PMID 20068231; Homo sapiens): Phosphorylation of thr-69 by mapk14 and mapk11, and at thr-71 by mapk1/erk2, mapk3/erk1, mapk11, mapk12 and mapk14 in response to external stimulus like insulin causes increased transcriptional activity.
- PLK3 (Serine/threonine-protein kinase PLK3) up-regulates ATF2 by phosphorylation at Thr71 (IVADQTPtPTRFLKN), Thr69 (SVIVADQtPTPTRFL).
  Evidence (PMID 21098032; Homo sapiens): Kinase activity of plk3 was significantly activated by hyperosmotic stimulation. Further downstream, active plk3 phosphorylated atf-2 at the thr-71 site in vivo and in vitro.
  Evidence (PMID 20068231; Homo sapiens): Phosphorylation of thr-69 by mapk14 and mapk11, and at thr-71 by mapk1/erk2, mapk3/erk1, mapk11, mapk12 and mapk14 in response to external stimulus like insulin causes increased transcriptional activity.
- PRKCE (Protein kinase C epsilon type) up-regulates ATF2 by phosphorylation at Thr52 (HKHKHEMtLKFGPAR).
  Evidence (PMID 22304920; Homo sapiens, melanoma cell, skin cancer cell): Pkc_ phosphorylation of atf2 on thr52. Pkc_ promotes oncogenic functions of atf2 in the nucleus while blocking its apoptotic function at mitochondria
- ROBO (protein family: ROBO4, ROBO3, ROBO2, ROBO1) up-regulates ATF2 by phosphorylation at Thr71 (IVADQTPtPTRFLKN), Thr69 (SVIVADQtPTPTRFL).
  Evidence (PMID 15916964; Homo sapiens): Phosphorylation of atf2 by jnk/p38 on thr69/71 is prerequisite to its transcriptional activities
- VRK1 (Serine/threonine-protein kinase VRK1) up-regulates ATF2 by phosphorylation at Thr73 (ADQTPTPtRFLKNCE), Ser62 (FGPARNDsVIVADQT).
  Evidence (PMID 15105425; Homo sapiens): Vrk1 phosphorylates atf2 mainly on thr-73, stabilizing the atf2 protein and increasing its intracellular level.
- p38 (protein family: MAPK13, MAPK12, MAPK11, MAPK14) up-regulates ATF2 by phosphorylation.
  Evidence (PMID 10085140; Homo sapiens; inferred from 70% family members): Our results indicate that atf-2 not only directly binds to smad3/4 hetero-oligomers but also that atf-2 is phosphorylated by tgf-beta signaling via tak1 and p38. The two pathways, smad and tak1, synergistically enhance the activity of atf-2 which acts as their common nuclear target
- N (Nucleoprotein, Severe acute respiratory syndrome-related coronavirus) increases the expression of ATF2 by transcriptional regulation.
  Evidence (PMID 14623261; in vitro): The transcription factors c-Fos, FosB, CREB-1, and ATF2 were all activated by the addition of SARS-CoV N protein to the sample well
- JDP2 (Jun dimerization protein 2) down-regulates the activity of ATF2 by binding.
  Evidence (PMID 18671972; Homo sapiens): JDP2 dimerizes with other AP-1 proteins such as activating transcription factor-2 (ATF2) and Jun to repress transcription from promoters that contain a cyclic AMP-responsive element (CRE).
- PAK1 (Serine/threonine-protein kinase PAK 1) down-regulates the activity of ATF2 by phosphorylation at Ser62 (FGPARNDsVIVADQT).
  Evidence (PMID 28918037; Homo sapiens): Overall, our results unequivocally confirmed that Pak1 physically interacts with ATF2 and phosphorylates ATF2 on the Ser62 residue, and this process secludes ATF2 in the cytoplasm.
- BTRC (F-box/WD repeat-containing protein 1A) destabilizes ATF2 by ubiquitination.
  Evidence (PMID 33861966; Mus musculus, MEF cell): Our data suggest that mTORC1 promotes the binding of the E3 ligase, βTrCP, to CREB2 (Figure 4D), promoting CREB2 degradation by the proteasome (Figure 4E). Here, we show that mTORC1 promotes glutamine anaplerosis by activating glutamate dehydrogenase (GDH). This regulation requires transcriptional repression of SIRT4, the mitochondrial-localized sirtuin that inhibits GDH. Mechanistically, mTORC1 represses SIRT4 by promoting the proteasome-mediated destabilization of cAMP-responsive element binding 2 (CREB2).